PABPC4 (Homo sapiens): relations recorded in Comparative Toxicogenomics Database
Pathway Commons computed the links between genes from records about chemicals. Many just mean that two genes share a chemical or a treatment in the cited papers.

PABPC4 has its state changed by ABCC1 [PMID 12018890, 23052202, 26598702]; AQP9 [PMID 15336539, 16968895, 19100828, 23563754, 25953102, 26598702]; CSF3 [PMID 22940758, 26598702]; OGA; SLC2A1 [PMID 17064664, 26598702].
PABPC4 is affected by (-)-epigallocatechin 3-gallate [PMID 22079256]; 2,2',4,4'-Tetrabromodiphenyl ether [PMID 31675489]; 2,4-dibromophenyl 2,4,6-tribromophenyl ether [PMID 31675489]; 4,4'-sulfonyldiphenol [PMID 31601247, 34186270]; Arsenic Trioxide [PMID 26598702]; Bisphenol B [PMID 34186270]; Delta(9)-tetrahydrocannabinol [PMID 18454173]; Lactic Acid [PMID 30851411]; N(alpha)-methyl-L-tryptophan [PMID 31054353]; all-trans-retinoic acid [PMID 33167477]; aristolochic acid A [PMID 33212167]; benzo[a]pyrene [PMID 21632981, 22228805]; bisphenol A [PMID 34186270]; bisphenol F [PMID 34186270]; chloropicrin [PMID 26352163]; copper(II) sulfate [PMID 19549813]; dicrotophos [PMID 28302478]; diuron [PMID 35967413]; enzyme inhibitor [PMID 23301498]; ethyl methanesulfonate [PMID 23649840]; ivermectin [PMID 32959892]; methyl methanesulfonate [PMID 23649840]; methylparaben [PMID 31745603]; paracetamol [PMID 29067470, 33387578]; potassium chromate [PMID 22079256].
PABPC4 is affected by ribonucleotide; sodium arsenite [PMID 25270620, 25879800, 30528433, 33939924]; urethane [PMID 28818685]; valproic acid [PMID 17292431, 19101580, 25979313, 29154799].
PABPC4 is in a complex with CAPRIN1.